Ankrah2021 - Genome scale metabolic model of Drosophila gut microbe Acetobacter pomorum (BioModels MODEL2002040003): CDP-diacylglycerol biosynthesis
Organism: Acetobacter pomorum
14 reactions and 4 genes.

- Dodecanoyl-ACP (n-C12:0ACP) + Glycerol 3-phosphate => 1-dodecanoyl-sn-glycerol 3-phosphate + acyl carrier protein in the cytoplasm. Glycerol-3-phosphate acyltransferase (C12:0) (EC 2.3.1.15), encoded by ApDm4_2558 and ApDm4_0644.
- 1-dodecanoyl-sn-glycerol 3-phosphate + Dodecanoyl-ACP (n-C12:0ACP) => acyl carrier protein + 1,2-didodecanoyl-sn-glycerol 3-phosphate in the cytoplasm. 1-tetradecanoyl-sn-glycerol 3-phosphate O-acyltransferase (n-C12:0) (EC 2.3.1.51), encoded by ApDm4_0742 or ApDm4_2141.
- Glycerol 3-phosphate + Myristoyl-ACP (n-C14:0ACP) => 1-tetradecanoyl-sn-glycerol 3-phosphate + acyl carrier protein in the cytoplasm. Glycerol-3-phosphate acyltransferase (C14:0) (EC 2.3.1.15), encoded by ApDm4_2558 and ApDm4_0644.
- 1-tetradecanoyl-sn-glycerol 3-phosphate + Myristoyl-ACP (n-C14:0ACP) => acyl carrier protein + 1,2-ditetradecanoyl-sn-glycerol 3-phosphate in the cytoplasm. 1-tetradecanoyl-sn-glycerol 3-phosphate O-acyltransferase (n-C14:0) (EC 2.3.1.51), encoded by ApDm4_0742 or ApDm4_2141.
- Glycerol 3-phosphate + cis-tetradec-7-enoyl-[acyl-carrier protein] (n-C14:1) => 1-tetradec-7-enoyl-sn-glycerol 3-phosphate + acyl carrier protein in the cytoplasm. Glycerol-3-phosphate acyltransferase (C14:1) (EC 2.3.1.15), encoded by ApDm4_2558 and ApDm4_0644.
- 1-tetradec-7-enoyl-sn-glycerol 3-phosphate + cis-tetradec-7-enoyl-[acyl-carrier protein] (n-C14:1) => acyl carrier protein + 1,2-ditetradec-7-enoyl-sn-glycerol 3-phosphate in the cytoplasm. 1-tetradec-7-enoyl-sn-glycerol 3-phosphate O-acyltransferase (n-C14:1) (EC 2.3.1.51), encoded by ApDm4_2141 or ApDm4_0742.
- Glycerol 3-phosphate + Palmitoyl-ACP (n-C16:0ACP) => 1-hexadecanoyl-sn-glycerol 3-phosphate + acyl carrier protein in the cytoplasm. Glycerol-3-phosphate acyltransferase (C16:0) (EC 2.3.1.15), encoded by ApDm4_2558 and ApDm4_0644.
- 1-hexadecanoyl-sn-glycerol 3-phosphate + Palmitoyl-ACP (n-C16:0ACP) => acyl carrier protein + 1,2-dihexadecanoyl-sn-glycerol 3-phosphate in the cytoplasm. 1-hexadecanoyl-sn-glycerol 3-phosphate O-acyltransferase (n-C16:0) (EC 2.3.1.51), encoded by ApDm4_0742 or ApDm4_2141.
- Glycerol 3-phosphate + cis-hexadec-9-enoyl-[acyl-carrier protein] (n-C16:1) => 1-hexadec-9-enoyl-sn-glycerol 3-phosphate + acyl carrier protein in the cytoplasm. Glycerol-3-phosphate acyltransferase (C16:1) (EC 2.3.1.15), encoded by ApDm4_2558 and ApDm4_0644.
- 1-hexadec-9-enoyl-sn-glycerol 3-phosphate + cis-hexadec-9-enoyl-[acyl-carrier protein] (n-C16:1) => acyl carrier protein + 1,2-dihexadec-9-enoyl-sn-glycerol 3-phosphate in the cytoplasm. 1-hexadec-7-enoyl-sn-glycerol 3-phosphate O-acyltransferase (n-C16:1) (EC 2.3.1.51), encoded by ApDm4_0742 or ApDm4_2141.
- Glycerol 3-phosphate + Octadecanoyl-ACP (n-C18:0ACP) => 1-octadecanoyl-sn-glycerol 3-phosphate + acyl carrier protein in the cytoplasm. Glycerol-3-phosphate acyltransferase (C18:0) (EC 2.3.1.15), encoded by ApDm4_2558 and ApDm4_0644.
- 1-octadecanoyl-sn-glycerol 3-phosphate + Octadecanoyl-ACP (n-C18:0ACP) => acyl carrier protein + 1,2-dioctadecanoyl-sn-glycerol 3-phosphate in the cytoplasm. 1-octadecanoyl-sn-glycerol 3-phosphate O-acyltransferase (n-C18:0) (EC 2.3.1.51), encoded by ApDm4_0742 or ApDm4_2141.
- Glycerol 3-phosphate + cis-octadec-11-enoyl-[acyl-carrier protein] (n-C18:1) => 1-octadec-11-enoyl-sn-glycerol 3-phosphate + acyl carrier protein in the cytoplasm. Glycerol-3-phosphate acyltransferase (C18:1) (EC 2.3.1.15), encoded by ApDm4_2558 and ApDm4_0644.
- 1-octadec-11-enoyl-sn-glycerol 3-phosphate + cis-octadec-11-enoyl-[acyl-carrier protein] (n-C18:1) => acyl carrier protein + 1,2-dioctadec-11-enoyl-sn-glycerol 3-phosphate in the cytoplasm. 1-octadec-7-enoyl-sn-glycerol 3-phosphate O-acyltransferase (n-C18:1) (EC 2.3.1.51), encoded by ApDm4_2141 or ApDm4_0742.

Genes: ApDm4_2558, ApDm4_0644, ApDm4_0742, ApDm4_2141